Complex: Pentraxin complex
Species: Mammalia
Database: CORUM
Description: NP1 and NP2 are secreted, exist as higher order multimers (probably pentamers), and interact with taipoxin and taipoxin-associated calcium-binding protein 49 (TCBP49). NPR is expressed on the cell membrane and does not bind taipoxin or TCBP49 by itself, but it can form heteropentamers with NP1 and NP2 that can be released from cell membranes. NP1 and NP2 exist as higher order multimers (probably pentamers). NPR is the first pentraxin that does not form pentamers or decamers by itself.
Functions: synaptic transmission; pentraxin binding
Cell line: transfected CHO cells
Purification: cosedimentation through density gradients; coimmunoprecipitation
Reference: PMID 10748068

Subunits (4):
- Nptx1: Neuronal pentraxin-1
- NPTX2: Neuronal pentraxin-2
- Nptxr: Neuronal pentraxin receptor
- Rcn2: Reticulocalbin-2
